ATOH1 (Homo sapiens): relations recorded in Comparative Toxicogenomics Database
Pathway Commons computed the links between genes from records about chemicals. Many just mean that two genes share a chemical or a treatment in the cited papers.

ATOH1 is affected by 4,4'-sulfonyldiphenol [PMID 33476716]; CGP 52608 [PMID 28238834]; aflatoxin B1 [PMID 27153756]; all-trans-retinoic acid [PMID 18599177, 33167477]; amiodarone [PMID 19774075]; arsenite(3-) [PMID 23974009]; benzo[a]pyrene [PMID 27901495]; formaldehyde [PMID 27905399]; paracetamol [PMID 22230336].
ATOH1 is in a complex with RORA.